Regulated entity: IGBP1
Type: protein
Organism: Homo sapiens
Identifier: P78318
Protein name: Immunoglobulin-binding protein 1

Curated causal relations that act on it:
1. MPG (DNA-3-methyladenine glycosylase) destabilizes IGBP1 by monoubiquitination.
  Evidence (PMID 22613722; Homo sapiens, HEK-293 cell): We show MID1-dependent monoubiquitination of α4 triggers calpain-mediated cleavage and switches α4's activity from protective to destructive, resulting in increased Tau phosphorylation. MID1 serves as the E3 ligase for α4 (2B), leading to a conformational change in α4 whereby the UIM of α4 binds in cis to the covalently attached ubiquitin (Ub; 3). This structural rearrangement then leads to calpain-mediated cleavage of the C terminus of α4 (4), allowing for polyubiquitination of PP2Ac by a currently unknown E3 ligase (5) and subsequent degradation by the proteasome.